Regulon: UxuR regulon
Organism: Eubacterium eligens ATCC 27750
Source: RegPrecise 3
Regulator type: Transcription factor
Size: 4 genes in 2 operons
Method: comparative genomics reconstruction; positions are relative to the first gene's start codon
Biological process: Glucuronate utilization
Regulator family: LacI
Regulator locus tag: EUBELI_00906
Regulog: UxuR - Clostridia-3

Regulated operons:
- uxaB-uxaA. Sites: AAATGTAAGCGCTTACATAT at -233 (score 6.5); TTATGAAAGCGCTTACATGC at -105 (score 5.7). Genes: uxaB (EUBELI_00907): Altronate oxidoreductase (EC 1.1.1.58); uxaA (EUBELI_00908): Altronate hydrolase (EC 4.2.1.7).
- uxuR-uxaC. Sites: GCATGTAAGCGCTTTCATAA at -211 (score 5.7); ATATGTAAGCGCTTACATTT at -83 (score 6.5). Genes: uxuR (EUBELI_00906): Predicted transcription regulator for glucuronate utilization, LacI family; uxaC (EUBELI_00905): Uronate isomerase (EC 5.3.1.12).
